Gluconeogenesis in Francisella tularensis subsp. tularensis (strain FSC 198)

Class: Carbohydrate biosynthesis

Member: Glucose-6-phosphate isomerase, gene pgi (FTF1315c), UniProt Q14GS7, EC 5.3.1.9
  alpha-D-glucose 6-phosphate = beta-D-fructose 6-phosphate [RHEA:11816]
  Location: Cytoplasm
  Evidence for the pathway: by sequence model
Member: Triosephosphate isomerase, gene tpiA (FTF0080), UniProt Q14JZ0, EC 5.3.1.1
  D-glyceraldehyde 3-phosphate = dihydroxyacetone phosphate [RHEA:18585]
  Location: Cytoplasm
  Function: Involved in the gluconeogenesis. Catalyzes stereospecifically the conversion of dihydroxyacetone phosphate (DHAP) to D-glyceraldehyde-3-phosphate (G3P).
  Evidence for the pathway: by sequence model
